BMPR1A: innate immunity interactions
Curated in InnateDB. Organism: Homo sapiens.

- BMPR1A interacts with BMP2 (physical association). surface plasmon resonance, PMID 17483092; nuclear magnetic resonance, PMID 18937504; isothermal titration calorimetry, PMID 18937504; surface plasmon resonance, PMID 20860622; cross-linking study, PMID 19804412; anti bait coimmunoprecipitation, PMID 19804412
- BMPR1A interacts with SF3B4 (physical association). two hybrid, PMID 17513295; anti tag coimmunoprecipitation, kidney cell line, PMID 17513295; affinity chromatography technology, PMID 15351706
- Complex of 4 interactors (physical association). x-ray crystallography, PMID 16672363
- Complex of 4 interactors (physical association). x-ray crystallography, PMID 17295905
- ZFYVE16 interacts with BMPR1A (physical association). anti tag coimmunoprecipitation, epithelial cell, embryonic kidney cell line, PMID 17272273